Isohexadecanoyllipoteichoic acid (n=24), linked, glucose substituted (cpd15763) in ModelSEED biochemistry

formula C263H472O255P24, charge -24, mass 8452.0

Formed in:
- 24 UDP-glucose + Isohexadecanoyllipoteichoic acid (n=24), linked, unsubstituted <=> 24 UDP + 24 H+ + Isohexadecanoyllipoteichoic acid (n=24), linked, glucose substituted (rxn10306, EC 2.4.1.52)
Consumed in:
- 0.004866 Palmitoyllipoteichoic acid (n=24), linked, unsubstituted + 0.001122 Myristoyllipoteichoic acid (n=24), linked, unsubstituted + 0.001761 Stearoyllipoteichoic acid (n=24), linked, unsubstituted + 0.003687 Isoheptadecanoyllipoteichoic acid (n=24), linked, unsubstituted + 0.008667 Anteisoheptadecanoyllipoteichoic acid (n=24), linked, unsubstituted + 0.0005365 Isotetradecanoyllipoteichoic acid (n=24), linked, unsubstituted + 0.009356 Isopentadecanoyllipoteichoic acid (n=24), linked, unsubstituted + 0.01585 Anteisopentadecanoyllipoteichoic acid (n=24), linked, unsubstituted + 0.002264 Isohexadecanoyllipoteichoic acid (n=24), linked, unsubstituted + 0.002269 Palmitoyllipoteichoic acid (n=24), linked, glucose substituted + 0.0005201 Myristoyllipoteichoic acid (n=24), linked, glucose substituted + 0.0008257 Stearoyllipoteichoic acid (n=24), linked, glucose substituted + 0.001724 Isoheptadecanoyllipoteichoic acid (n=24), linked, glucose substituted + 0.004053 Anteisoheptadecanoyllipoteichoic acid (n=24), linked, glucose substituted + 0.0002488 Isotetradecanoyllipoteichoic acid (n=24), linked, glucose substituted + 0.00435 Isopentadecanoyllipoteichoic acid (n=24), linked, glucose substituted + 0.00737 Anteisopentadecanoyllipoteichoic acid (n=24), linked, glucose substituted + 0.001056 Isohexadecanoyllipoteichoic acid (n=24), linked, glucose substituted + 0.002032 Palmitoyllipoteichoic acid (n=24), linked, N-acetyl-D-glucosamine + 0.0004655 Myristoyllipoteichoic acid (n=24), linked, N-acetyl-D-glucosamine + 0.0007401 Stearoyllipoteichoic acid (n=24), linked, N-acetyl-D-glucosamine + 0.001545 Isoheptadecanoyllipoteichoic acid (n=24), linked, N-acetyl-D-glucosamine + 0.003631 Anteisoheptadecanoyllipoteichoic acid (n=24), linked, N-acetyl-D-glucosamine + 0.0002227 Isotetradecanoyllipoteichoic acid (n=24), linked, N-acetyl-D-glucosamine + 0.003895 Isopentadecanoyllipoteichoic acid (n=24), linked, N-acetyl-D-glucosamine + 0.006599 Anteisopentadecanoyllipoteichoic acid (n=24), linked, N-acetyl-D-glucosamine + 0.0009457 Isohexadecanoyllipoteichoic acid (n=24), linked, N-acetyl-D-glucosamine + 0.006441 Palmitoyllipoteichoic acid (n=24), linked, D-alanine substituted + 0.00148 Myristoyllipoteichoic acid (n=24), linked, D-alanine substituted + 0.002339 Stearoyllipoteichoic acid (n=24), linked, D-alanine substituted + 0.004889 Isoheptadecanoyllipoteichoic acid (n=24), linked, D-alanine substituted + 0.01149 Anteisoheptadecanoyllipoteichoic acid (n=24), linked, D-alanine substituted + 0.0007078 Isotetradecanoyllipoteichoic acid (n=24), linked, D-alanine substituted + 0.01236 Isopentadecanoyllipoteichoic acid (n=24), linked, D-alanine substituted + 0.02094 Anteisopentadecanoyllipoteichoic acid (n=24), linked, D-alanine substituted + 0.002997 Isohexadecanoyllipoteichoic acid (n=24), linked, D-alanine substituted <=> Lipoteichoic acid content (rxn10200)
- 2.95e-05 Isoheptadecanoyllipoteichoic acid (n=24), linked, glucose substituted + 2.98e-05 Isotetradecanoyllipoteichoic acid (n=24), linked, glucose substituted + 2.97e-05 Isopentadecanoyllipoteichoic acid (n=24), linked, glucose substituted + 2.96e-05 Isohexadecanoyllipoteichoic acid (n=24), linked, glucose substituted <=> Isobranched, glucose lipoteichoic acid (rxn12475)